# V-type proton ATPase subunit E 2 (gene ATP6V1E2, UniProt Q32LB7, BMDBP00767)

Organism: Bos taurus
Type: enzyme
General function: Energy production and conversion
Specific function: Subunit of the peripheral V1 complex of vacuolar ATPase essential for assembly or catalytic function. V-ATPase is responsible for acidifying a variety of intracellular compartments in eukaryotic cells. This isoform is essential for energy coupling involved in acidification of acrosome (By similarity).

## Associated metabolites
Hydrogen